retinylamine
Danio rerio, Comparative Toxicogenomics Database, MeSH C009167

Interactions in context:
- retinylamine inhibits the reaction [RPE65 protein results in increased chemical synthesis of Retinaldehyde] (PMID 17868371)
